Pathway figure: Cardamonin inhibits the progression of oesophageal cancer by inhibiting the PI3K/AKT signalling pathway
Paper: Cardamonin inhibits the progression of oesophageal cancer by inhibiting the PI3K/AKT signalling pathway. Zijie Wang, et al. J Cancer. 2021;12(12):3597-3610. PMC8120183, F7
Candidate Homo sapiens genes, from OCR of the figure and alias matching: PDK1, BAD, BAX, PDK2, APAF1, CDH1, CDH2
Candidate Mus musculus genes, from OCR of the figure and alias matching: Pdk1, Bad, Bax, Pdk2, Apaf1, Cdh1, Cdh2

Caption: An illustration showing how CAR exerts anticancer activity in oesophageal cancer cells by suppressing the PI3K/AKT signalling pathway.
